huimycin biosynthetic gene cluster from Kutzneria albida DSM 43870 (MIBiG BGC0002354)

Organism: Kutzneria albida DSM 43870 (NCBI taxon 1449976)
Biosynthetic class: other
Locus: CP007155.1, positions 4592550-4600486. Evidence linking the locus to the compound: Heterologous expression; Knock-out studies
Annotation: completeness complete, quality questionable.

Compounds
huimycin: SMILES COC1=NC(N[C@@H]2O[C@H](CO)[C@@H](O)C(O)[C@H]2NC(C)=O)=NC2=C1C(C#N)=C[NH]2; database ids npatlas:NPA032936

Genes, in cluster order
KALB_4067 (AHH97431.1; 956 aa, + strand): hypothetical protein. predicted role: regulatory
KALB_4068 (AHH97432.1; 238 aa, + strand): hypothetical protein. predicted role: biosynthetic, additional; domains Asn_synthase
KALB_4069 (AHH97433.1; 296 aa, + strand): hypothetical protein. predicted role: biosynthetic, additional
KALB_4070 (AHH97434.1; 121 aa, + strand): hypothetical protein. predicted role: biosynthetic; domains ToyB
KALB_4071 (AHH97435.1; 202 aa, + strand): hypothetical protein
KALB_4072 (AHH97436.1; 199 aa, + strand): hypothetical protein
KALB_4073 (AHH97437.1; 369 aa, + strand): hypothetical protein. predicted role: biosynthetic, additional; domains Glycos_transf_1

References: doi:10.3390/biom10071074, PMID 25301375